THY1 (Thy-1 cell surface antigen)
Signalling relations curated in SPIKE. Organism: Homo sapiens.

- Upstream: STAT6 activates (+) THY1 by translational regulation [Murray 2007, PMID 17312100]
- Interacts with: LCK (IP) [PMID 16189514]; FYN (IP) [PMID 16713569]